Organism: Mus musculus
Source: MitoCarta3.0 (Rath et al. 2021, PMID:33174596)

Members (9):
- Arl2 (ADP-ribosylation factor-like 2): (intermembrane space)
- Mfn1 (mitofusin 1): (outer membrane)
- Mfn2 (mitofusin 2): (outer membrane)
- Miga1 (mitoguardin 1): (outer membrane)
- Miga2 (mitoguardin 2): (outer membrane)
- Mtch2 (mitochondrial carrier 2): (outer membrane)
- Oma1 (OMA1 zinc metallopeptidase): (inner membrane)
- Opa1 (OPA1, mitochondrial dynamin like GTPase): (inner membrane)
- Pld6 (phospholipase D family member 6): (outer membrane)

Mitochondrial pathway: Fusion
Parent terms: is a Mitochondrial dynamics and surveillance
